Olfr1174 (MGI:MGI:3031008)
GO-CAM causal activity model. Organism: Mus musculus.

Annotated activities:
- Or5d44 acts causally upstream of or within sensory perception of smell [sequence alignment: PMID 14611657]
- Or5d44 acts causally upstream of or within G protein-coupled receptor signaling pathway [sequence alignment: PMID 14611657]
- Or5d44 has olfactory receptor activity [sequence alignment: PMID 14611657]
Other statements:
- Or5d44 (located in membrane) [sequence alignment: PMID 14611657]